Schematic diagrams representing the molecular mechanism underlying the glycation of FN‐regulated VEGF signalling and VEGF‐induced angiogenesis
Glycation of fibronectin inhibits VEGF‐induced angiogenesis by uncoupling VEGF receptor‐2‐c‐Src crosstalk. Tangting Chen, et al. J Cell Mol Med. 2020 Aug;24(16):9154-9164. PMC7417727, FIGURE 7

Schematic diagrams representing the molecular mechanism underlying the glycation of FN‐regulated VEGF signalling and VEGF‐induced angiogenesis. A, Under the physiology condition, the binding of FN to VEGF enhances VEGF signalling and VEGF‐induced angiogenesis and the recruitment of c‐Src to VEGFR‐2 is critical for VEGFR‐2 phosphorylation and the downstream angiogenic signalling activation. B, Glycation of FN directly binds to RAGE and results in the interaction of RAGE to c‐Src, thereby preventing the binding of c‐Src to VEGFR‐2 and the consequent activation of VEGF‐VEGFR‐2 signalling pathway that leads to angiogenesis

Possible Homo sapiens genes, matched automatically to the figure's text: VEGFD, VEGFB, PGF, VEGFA, VEGFC, KDR, SRC, AGER
